Action of the NLRP3 inflammasome
Role of inflammasomes in multiple sclerosis and their potential as therapeutic targets. Vaidya Govindarajan, et al. J Neuroinflammation. 2020;17:260. PMC7469327, F3

Mechanism of action of the NLRP3 inflammasome. In the canonical pathway, the priming step involves the recognition of pathogen-associated molecular pattern (PAMP) or a danger-associated molecular pattern (DAMP) by a pattern recognition receptor (PRR) or toll-like receptor (TLR), which recruits the adaptor protein myeloid differentiation primary response 88 (MYD88) into the receptor complex leading to phosphorylation of the inhibitor of nuclear factor-kB (NFκB) IκB through interaction with the p50 and p65 transcription factors. Activation of the NF-κB pathway causes the synthesis of pro-IL-1-β or pro-IL-18. NLRP3 is activated by lysosomal-mediated cathepsin B via lysosome rupture, reactive oxygen species (ROS), oxidized mitochondrial (Mt) DNA, altered Ca2+ concentration via mitochondrial dysfunction, and adenosine triphosphate (ATP) efflux and potassium (K+) via pannexin1 (Panx1) channels. High extracellular ATP acts as a DAMP and binds to the purinergic receptor, P2X7 causing additional K+ efflux. Activation of NLRP3 involves oligomerization that results in activation of caspase-1 that converts pro-IL1β and pro-IL-18 into their mature forms. In addition, active caspase-1 cleaves Gasdermin D (GSDMD) into an N-terminus domain (GSDMD-N) and the autoinhibitory C-terminus domain (GSDMD-C). GSDMD-N binds to acidic phospholipids in the inner leaflet of the plasma membrane and oligomerizes to form pores that disrupt plasma membrane integrity, enabling release of IL-1β and IL-18 and inducing pyroptosis. The non-canonical pathway is activated by gram-negative bacteria or lipopolysaccharide (LPS) to activate caspase 4/5 in humans or caspase-11 in rodents that cleave GSDMD. The transient receptor protein channel 1 (TRPC1), a non-selective ion channel is also a substrate for caspase-11

Automatic matches of the figure's words to Homo sapiens gene names (unchecked): TRPC1, PANX1, MYD88, GSDMD, NLRP3
Automatic matches of the figure's words to Mus musculus gene names (unchecked): Trpc1, Panx1, Myd88, Gsdmd, Nlrp3
